3-Oxodecanoyl-CoA (cpd03119) in ModelSEED biochemistry

formula C31H48N7O18P3S, charge -4, mass 932.0; SMILES CCCCCCCC(=O)CC(=O)SCCNC(=O)CCNC(=O)[C@H](O)C(C)(C)COP(=O)([O-])OP(=O)([O-])OC[C@H]1O[C@@H](n2cnc3c(N)ncnc32)[C@H](O)[C@@H]1OP(=O)([O-])[O-]; InChIKey AZCVXMAPLHSIKY-HSJNEKGZSA-J

Synonyms: 3'-phosphonatoadenosine 5'-{3-[(3R)-3-hydroxy-2,2-dimethyl-4-oxo-4-{[3-oxo-3-({2-[(3-oxodecanoyl)sulfanyl]ethyl}amino)propyl]amino}butyl] diphosphate}

KEGG C05265; MetaCyc CPD0-2123; ChEBI 62548; BiGG 3odcoa

Formed in:
- Acetyl-CoA + Octanoyl-CoA <=> CoA + 3-Oxodecanoyl-CoA (rxn02680, EC 2.3.1.16)
- NAD + (S)-Hydroxydecanoyl-CoA <=> NADH + H+ + 3-Oxodecanoyl-CoA (rxn03244, EC 1.1.1.211, 1.1.1.35)
- 3-Oxodecanoyl-CoA [inside] <=> 3-Oxodecanoyl-CoA [outside] (rxn33358)
- NAD + (R)-3-hydroxydecanoyl-CoA <=> NADH + H+ + 3-Oxodecanoyl-CoA (rxn52161)
- NADP + (R)-3-hydroxydecanoyl-CoA <=> NADPH + H+ + 3-Oxodecanoyl-CoA (rxn52163)
Consumed in:
- NADPH + H+ + 3-Oxodecanoyl-CoA <=> NADP + (R)-Hydroxydecanoyl-CoA (rxn12767, EC 1.1.1.36)